Pathway figure: Signaling pathways involved in muscle atrophy during cachexia
Paper: Understanding cachexia and its impact on lung cancer and beyond. Meiting Yue, et al. Chin Med J Pulm Crit Care Med. 2024 Jun;2(2). PMC11332896, F2
Text mining of the figure suggests these Homo sapiens genes: IL6, IGF1R, IGF1, SMAD2, SMAD3, MTOR

Caption: Signaling pathways involved in muscle atrophy during cachexia. This schematic diagram illustrates the major signaling pathways involved in muscle atrophy. Cytokines, such as IL-6, activate the NF-κB and JAK/STAT signaling pathways, leading to increased protein degradation through transcription of genes encoding ubiquitin ligases, including MuRF1 and MAFbx. JAK/STAT signaling also induces apoptosis-associated caspase activation. Furthermore, binding of myostatin and activin A to ACTRIIB leads to the activation of SMAD 2/3 and downstream FOXO signaling. At the same time, SMAD 2/3 suppresses activation of the PI3K/AKT/mTOR signaling pathway, which is also involved in FOXO signaling. In addition, the binding of IGF-1 and insulin to their respective receptors, IGF-1R and IR, activates the PI3K/AKT/mTOR signaling pathway, which in turn stimulates protein synthesis. In this schematic diagram, the activated signaling pathways are indicated in red and the decreased signaling pathways are shown in blue. ACTRIIB: Activin type IIB receptor; AKT: Protein kinase B; FOXO: Forkhead box O; IGF-1: Insulin-like growth factor-1; IGF-1R: Insulin-like growth factor 1 receptor; IL: Interleukin; IR: Insulin receptor; JAK/STAT: Janus kinase/signal transducer and activator of transcription; MAFbx: Muscle atrophy F-box; mTOR: Mammalian target of rapamycin; MuRF1: Muscle RING-finger protein-1; NF-κB: Nuclear factor-kappaB; PI3K: Phosphatidylinositol 3-kinase; SMAD: Smad family member
